GMEB1 (glucocorticoid modulatory element binding protein 1)
Signalling relations curated in SPIKE. Organism: Homo sapiens.

Interacts with: ATF7IP (Y2H) [PMID 15231748]; SMURF2 (Y2H) [PMID 18157088]; SNIP1 (Y2H) [PMID 15231748]; GMEB2 (IP) [PMID 16713569]; SMAD1 (IP) [PMID 15231748, 16189514]; SMAD3 (IP) [PMID 15231748, 16189514]; TRIM63 (Y2H) [PMID 18157088]